# SARS-CoV cleaved Spike protein complex
Organism: Severe acute respiratory syndrome-related coronavirus
Complex Portal accession: CPX-5694
Assembly: Heterohexamer

Spike protein complex of the SARS-CoV coronavirus that binds to human receptor ACE2 (Q9BYF1) and CLEC4M/DC-SIGNR (Q9H2X3). Cell entry via binding of Spike to the ACE2 receptor (CPX-5695) relies on two proteolytic cleavage events facilitated by host proteases, such as furin (P09958) and TMPRSS2 (O15393): the first cleavage occurs at the S1/S2 site, the second at the S2' site. Cleavage at the S1/S2 site can occur prior to exit from an infected cell or once bound to ACE2 on the surface of a new host cell. Cleavage at the S2' site occurs only on the surface of the new host cell. While furin is active in the Golgi and on the plasma membrane and can cleave Spike at both cleavage sites, TMPRSS2 only facilitates S2' cleavage on the plasma membrane. While cleaved Spike greatly enhances viral entry into the host cell, it is not strictly required for infection and not all Spike complexes on the viral surface are cleaved. Contrary to the activity of Spike in related SARS-CoV-2 (CPX-5682), owing to a different furin cleavage site, cleavage and activation of SARS-CoV Spike by furin and TMPRSS2 is less efficient. It is therefore thought that SARS-CoV virions may rely more heavily on the less efficient cell entry process via endosomes and the use of an alternative protease, e.g. cathepsin L (P07711).

Properties: The Spike protein is cleaved by a host protease, e.g. furin (P09958), into S1 and S2 chains. The cleavage alters the conformation of Spike and, once bound to the host cell via its receptor ACE2 (CPX-5695), an S2' cleavage site is exposed to a second host protease, e.g. TMPRSS2 (O15393), on the cell surface of a new host cell. This second cleavage exposes a run of hydrophobic amino acids that rapidly buries itself in the host cell membrane. Next, the S1 domains appear to spontaneously dissociate from the complex while the S1/S2-S2' fragment remains an integral par of this complex. This allows the tightly packed S2 trimer to stretch out into a long central three-stranded coiled-coil which subsequently folds back onto itself to form a six-helix bundle structure. Acting like a SNARE complex, this forces the viral and cell membranes to fuse.

Gene Ontology: membrane fusion (GO:0061025); receptor-mediated virion attachment to host cell (GO:0046813); viral envelope (GO:0019031); positive regulation of viral entry into host cell (GO:0046598); host cell surface receptor binding (GO:0046789)

Components:
- S processed chain (Spike glycoprotein, UniProt P59594-PRO_0000037209), 3 copies
- S processed chain (Spike glycoprotein, UniProt P59594-PRO_0000037210), 3 copies

Disease: severe acute respiratory syndrome [EFO:0000694]: A viral respiratory infection caused by the SARS coronavirus. It is transmitted through close person-to-person contact. It is manifested with high fever, headache, dry cough and myalgias. It may progress to pneumonia and cause death.
Reactome: R-COV-9685471, R-COV-9683675, R-COV-9683768, R-COV-9683676
PDB structures: 8h10, 8h15, 8h16, 8h11, 8h12, 8h13, 8h14, 8h0z, 8tc5, 8h0x, 8h0y, 6acd, 6acc, 5x58, 5x5b, 6crz, 6cs0, 5wrg, 5xlr, 6crx, 6crw
EMDB maps: EMD-34425, EMD-34426, EMD-34421, EMD-34422, EMD-34423, EMD-34424, EMD-34419, EMD-34420, EMD-41152, EMD-34417, EMD-34418, EMD-9588, EMD-9589, EMD-6703, EMD-6705, EMD-7577, EMD-7578, EMD-6679, EMD-6732, EMD-7575, EMD-7574
Evidence: physical interaction evidence used in manual assertion (ECO:0000353); intact:EBI-25474841
References: PMID 30102747, PMID 28393837, PMID 16954221, PMID 30356097, PMID 28008928, PMID 28636671, PMID 34321669